Usp50 (MGI:MGI:1922333)
Organism: Mus musculus, Homo sapiens
Type: Gene Ontology causal activity model

Annotated activities:
- Usp50 acts causally upstream of or within positive regulation of interleukin-1 beta production (occurs in macrophage) [PMID 28094437]
- Usp50 acts causally upstream of or within protein deubiquitination (input PYCARD) [PMID 28094437]
- Usp50 acts causally upstream of or within nuclear speck organization (occurs in macrophage) [PMID 28094437]
- Usp50 acts causally upstream of or within positive regulation of interleukin-18 production (occurs in bone marrow macrophage) [PMID 28094437]
- Usp50 acts causally upstream of or within obsolete positive regulation of cysteine-type endopeptidase activity (occurs in macrophage) [PMID 28094437]
- Usp50 acts causally upstream of or within obsolete positive regulation of cysteine-type endopeptidase activity (occurs in bone marrow macrophage) [PMID 28094437]
- Usp50 acts causally upstream of or within positive regulation of NLRP3 inflammasome complex assembly (occurs in macrophage) [PMID 28094437]
- Usp50 acts causally upstream of or within positive regulation of interleukin-1 beta production (occurs in bone marrow macrophage) [PMID 28094437]
- Usp50 acts causally upstream of or within positive regulation of NLRP3 inflammasome complex assembly (occurs in bone marrow macrophage) [PMID 28094437]
- Usp50 has protein binding [PMID 28094437]
- Usp50 has ubiquitin-like protein peptidase activity; input PYCARD [PMID 28094437]